Reaction: 4-Androsten-3alpha-ol-17-one (MNXM163197) + NADPH (MNXM738702) = Androst-4-ene-3alpha,17beta-diol (MNXM163746) + NADP(+) (MNXM5)
Not balanced or not checked.
Compounds:
- 4-Androsten-3alpha-ol-17-one (MNXM163197; sabiorkM:27262)
- NADPH (MNXM738702; chebi:57783), C21H26N7O17P3, charge -4, SMILES NC(=O)C1=CN([C@@H]2O[C@H](COP(=O)([O-])OP(=O)([O-])OC[C@H]3O[C@@H](N4C=NC5=C4N=CN=C5N)[C@H](OP(=O)([O-])[O-])[C@@H]3O)[C@@H](O)[C@H]2O)C=CC1
- Androst-4-ene-3alpha,17beta-diol (MNXM163746; sabiorkM:27263), C19H30O2, charge 0, SMILES C[C@]12CC[C@H]3[C@@H](CCC4=C[C@H](O)CC[C@@]43C)[C@@H]1CC[C@@H]2O
- NADP(+) (MNXM5; chebi:58349), C21H25N7O17P3, charge -3, SMILES NC(=O)C1=CC=C[N+]([C@@H]2O[C@H](COP(=O)([O-])OP(=O)([O-])OC[C@H]3O[C@@H](N4C=NC5=C4N=CN=C5N)[C@H](OP(=O)([O-])[O-])[C@@H]3O)[C@@H](O)[C@H]2O)=C1

The same reaction in each source database:
- SABIO-RK: H+ + NADPH + 4-Androsten-3alpha-ol-17-one = NADP+ + Androst-4-ene-3alpha,17beta-diol

Names: 17beta-estradiol 17-dehydrogenase
EC numbers: 1.1.1.62 (17beta-estradiol 17-dehydrogenase)
Source identifiers: SABIO-RK 11993
MetaNetX MNXR130985
